# TRAK1 mutation
KEGG variant 22906v1, Homo sapiens
Type: Loss of function
Gene: TRAK1  trafficking kinesin-binding protein 1 isoform 1

## Variations
mutations; OmimVar: 608112

## Networks
Cytoskeleton in neurons (nt06541)

## Diseases
Early infantile epileptic encephalopathy (H00606)

## References
Barel O et al. Deleterious variants in TRAK1 disrupt mitochondrial movement and cause fatal encephalopathy. Brain 140:568-581 (2017) doi:10.1093/brain/awx002
